MID1
Type: protein
Organism: Homo sapiens
Identifier: O15344
Protein name: E3 ubiquitin-protein ligase MID1

Curated causal relations that act on it:
1. PAK1 (Serine/threonine-protein kinase PAK 1) up-regulates the activity of MID1 by phosphorylation.
  Evidence (PMID 32421151; Homo sapiens): Pak1 phosphorylates the N-terminus of Mid1 to promote its association with cortical nodes. Pak1 promotes Mid1 localization to cortical nodes.
2. Ub:E2 (complex: E2 conjugating enzyme, Ubiquitin) up-regulates the activity of MID1 by ubiquitination.
  Evidence (PMID 34199813; Homo sapiens): The ubiquitination process is mediated sequentially by three classes of enzymes consisting of a Ub-activating enzyme E1, a Ub-conjugating enzyme E2, and a Ub ligase E3. Ub is first activated by E1 in an adenosine 5′-triphosphate (ATP)-dependent manner t